Organism: Caenorhabditis elegans

Components:
cyy-1 (Cyclin-Y, UniProt P34624)
pct-1 (Cyclin-dependent kinase 17, UniProt Q8I7M8)

EC: 2.7.11.22
Rhea reactions: RHEA:17989
Evidence: physical interaction evidence used in manual assertion (ECO:0000353); intact:EBI-2696483
References: PMID 20510931

Complex: CyclinY-CDK17 complex
Complex Portal accession: CPX-4962
Also called: cyy-1-pct-1 complex

Cyclin-dependent serine/threonine-protein kinase complex, which is required to traffic presynaptic components to axons. Regulates the trafficking of synaptic vesicle precursors in DA motor neurons by promoting anterograde trafficking to the axon and preventing dynein-dependent trafficking to the dendrite. May also regulate synaptic vesicle trafficking in DD motor neurons and in RIA interneurons.

Properties: Cyy-1 is an activator of pct-1 and is required for the kinase activity of pct-1.

Gene Ontology: cyclin-dependent protein kinase holoenzyme complex (GO:0000307); cyclin-dependent protein serine/threonine kinase activity (GO:0004693); synaptic vesicle transport (GO:0048489); anterograde axonal transport (GO:0008089); axon (GO:0030424); dendrite (GO:0030425)